Organism: Homo sapiens
Specific function: Adapter or scaffold protein which participates in the assembly of numerous protein complexes and is involved in several cellular processes such as cell fate determination, cytoskeletal organization, repression of gene transcription, cell-cell adhesion, cell differentiation, proliferation and migration. Positively regulates microRNA (miRNA)-mediated gene silencing. Negatively regulates Hippo signaling pathway and antagonizes phosphorylation of YAP1. Acts as a transcriptional corepressor for SNAI1 and SNAI2/SLUG-dependent repression of E-cadherin transcription. Acts as a hypoxic regulator by bridging an association between the prolyl hydroxylases and VHL enabling efficient degradation of HIF1A. In podocytes, may play a role in the regulation of actin dynamics and/or foot process cytoarchitecture (By similarity). In the course of podocyte injury, shuttles into the nucleus and acts as a transcription regulator that represses WT1-dependent transcription regulation, thereby translating changes in slit diaphragm structure into altered gene expression and a less differentiated phenotype. Involved in the organization of the basal body (By similarity). Involved in cilia growth and positioning (By similarity).
Domains: LIM (PF00412)

Pathways
Hippo signaling pathway (map04390); Hippo signaling pathway - multiple species (map04392)

Associated metabolites
Prolyl

Gene Ontology
Biological process: regulation of cell morphogenesis; positive regulation of gene silencing by miRNA; cell projection organization; cytoskeleton organization; response to hypoxia; regulation of transcription, DNA-dependent; gene silencing by miRNA; negative regulation of hippo signaling
Cellular component: adherens junction; cytoplasmic mRNA processing body; transcription factor complex; nucleus
Molecular function: transcription corepressor activity; metal ion binding

References
PMID 15057824, PMID 21834987, PMID 20303269, PMID 20086015, PMID 20616046, PMID 22286099

Protein: Wilms tumor protein 1-interacting protein (gene WTIP, UniProt A6NIX2, HMDBP14074); also called WT1-interacting protein